GPR137B (Homo sapiens): relations recorded in Comparative Toxicogenomics Database
Pathway Commons computed the links between genes from records about chemicals. Many just mean that two genes share a chemical or a treatment in the cited papers.

GPR137B has its expression controlled by NOG [PMID 27188386].
GPR137B is affected by (-)-demecolcine [PMID 23649840]; 17beta-estradiol [PMID 31614463]; 2-palmitoylglycerol [PMID 37199045]; Aflatoxin B2 alpha [PMID 30157460]; Arsenic [PMID 25304211]; CGP 52608 [PMID 28238834]; FR900359 [PMID 37730182]; N(alpha)-methyl-L-tryptophan [PMID 31054353]; Selenium [PMID 19244175]; Vincristine [PMID 23649840]; actinomycin D [PMID 21527772]; aflatoxin B1 [PMID 27153756, 30157460]; all-trans-retinoic acid [PMID 16249480, 33167477]; aristolochic acid A [PMID 33212167]; azathioprine [PMID 22623647]; benzene [PMID 19162166]; benzo[a]pyrene [PMID 27901495, 30157460]; benzo[a]pyrene diol epoxide I [PMID 20382639]; benzo[e]pyrene [PMID 30157460]; bisphenol A [PMID 29275510]; calcitriol [PMID 21592394]; copper(II) sulfate [PMID 19549813]; coumestrol [PMID 19167446]; cyclophosphamide [PMID 21527772]; cyclosporin A [PMID 19770486, 20106945, 21632981, 25562108].
GPR137B is affected by dorsomorphin [PMID 27188386]; doxorubicin [PMID 29803840]; fonofos [PMID 22847954]; formaldehyde [PMID 23649840]; lead(0) [PMID 28903495]; methapyrilene [PMID 30157460]; methyl methanesulfonate [PMID 21527772]; methylmercury chloride [PMID 28001369]; parathion [PMID 22847954]; phenylmercury acetate [PMID 26272509, 27188386]; protein kinase inhibitor [PMID 28003376]; quercitrin [PMID 25193878]; silicon dioxide [PMID 25895662]; temozolomide [PMID 31758290]; terbufos [PMID 22847954]; testosterone [PMID 21592394, 33359661]; thapsigargin [PMID 29453283]; trichostatin A [PMID 24935251]; tunicamycin [PMID 29453283]; urethane [PMID 28818685]; valproic acid [PMID 17292431, 23179753, 24935251, 25979313, 27188386, 29154799]; vanadyl sulfate [PMID 16330358].
GPR137B is in a complex with RORA.